sucrose-3-(2-methyl)butyryl-4-isovaleroyl-3'-laurate (cpd34009) in ModelSEED biochemistry

formula C34H60O14, charge 0, mass 692.84; SMILES CCCCCCCCCCCC(=O)O[C@H]1[C@H](O)[C@@H](CO)O[C@@]1(CO)O[C@H]1O[C@H](CO)[C@@H](OC(=O)CC(C)C)[C@H](OC(=O)C(C)CC)[C@H]1O; InChIKey GLHMEFATBWIJIR-YUOBEJEYSA-N

Synonyms: 3'-dodecanoyl-3-(2-methylbutanoyl)-4-(3-methylbutanoyl)sucrose; 3'-lauryl-3-(2-methylbutanoyl)-4-(isovaleryl)sucrose

MetaCyc CPD-19122

Formed in:
- Lauroyl-CoA + sucrose-3-(2-methylbutyryl)-4-isovalerate <=> CoA + sucrose-3-(2-methyl)butyryl-4-isovaleroyl-3'-laurate (rxn60047)
Consumed in:
- Acetyl-CoA + sucrose-3-(2-methyl)butyryl-4-isovaleroyl-3'-laurate <=> CoA + sucrose-2-acetyl-3-(2-methyl)butyryl-4-isovaleroyl-3'-laurate (rxn57098)